Pathway figure: The autophagy–lysosome pathway (ALP) in TDP-43 clearance, highlighting key initiation, cargo recognition, and lysosomal degradation steps
Paper: From Evasion to Collapse: The Kinetic Cascade of TDP-43 and the Failure of Proteostasis. Angelo Jamerlan, et al. Int J Mol Sci. 2026 Feb;27(3). PMC12896956, F2
Candidate Homo sapiens genes, from OCR of the figure and alias matching: MTOR, C9orf72, ULK1, ATG13, ATG101, ATG5, ATG12, PTMS

Caption: Schematic of the autophagy–lysosome pathway (ALP) in TDP-43 clearance, highlighting key initiation, cargo recognition, and lysosomal degradation steps. Abbreviations: UPS, ubiquitin–proteasome system; ALP, autophagy–lysosome pathway; ULK1, UNC-51–like kinase 1; ATG, autophagy-related protein; LC3, microtubule-associated protein 1 light chain 3; p150, regulatory scaffold subunit (VPS15/PIK3R4) of the class III PI3K complex
